Relations of Homo sapiens iodine atom in Recon X, through Pathway Commons
The pairs below are inferred automatically from reactions and complexes. Any citations are for those, not for the pair itself.

iodine atom is produced from hydrogen peroxide [PMID 3153466, 3475693]; iodide [PMID 3153466, 3475693].
iodine atom is used to produce 3,5-diiodo-L-tyrosine [PMID 2997169]; 3-iodo-L-tyrosine [PMID 2997169, 3153466, 3475693]; iodide [PMID 2997169, 3153466, 3475693].
iodine atom reacts with 3-iodo-L-tyrosine [PMID 2997169]; L-tyrosine [PMID 2997169, 3153466, 3475693].